LAMP1: pathway-derived functional interactions
Reactome functional interaction network. Organism: Homo sapiens.

- LAMP1 is acted on by [expression control] EP300.